Peptide-Based Nanomaterials for Tumor Immunotherapy
Peptide-Based Nanomaterials for Tumor Immunotherapy. Lingyun Li, et al. Molecules. 2021 Jan;26(1):132. PMC7796410, F2

Peptide-functionalized nanomaterials for immune checkpoint blockade. (A) iRGD-modified nanoparticles, DOX@MSN-SS-iRGD&1MT, simultaneously delivered chemotherapeutic agent DOX and immune checkpoint inhibitor 1MT into orthotopic glioma, which exerted a superior antitumor effect in vivo. Reproduced from Reference [] with permission. Copyright: 2018 WILEY-VCH Verlag GmbH & Co. KGaA, Weinheim. (B) Peptide TAT-NLS with cell-penetration and nuclear-transport functions mediated CRISPR–Cas9 (gene editing technology, which modifies specific DNA of targeted genes) plasmid delivery for β-catenin knockout and blocked the PD-1/PD-L1 pathway to improve the antitumor immune response of immune cells. Reproduced from Reference [] with permission. Copyright: 2020 WILEY-VCH Verlag GmbH & Co. KGaA, Weinheim.

Automatic matches of the figure's words to Homo sapiens gene names (unchecked): MSN, CD44, GEM
